# UxuR2 - Burkholderia

Organism: Burkholderia
Source: RegPrecise 3
Regulator type: Transcription factor
Genomes: Burkholderia cepacia AMMD (9 genes); Burkholderia phymatum STM815 (17 genes); Burkholderia glumae BGR1 (12 genes)
Most common sites: CCATTGGTATGGTCACTTC, CAATTGGCTTGACCAGATG, CAACTGGACTGGCCAGTTG, CAACTGGCCAGTCCAGTTG, CATCTGGTCAAGCCAATTG, GAAGTGACCATACCAATGG

Regulated gene orthologs, most conserved first:
- mglA (sugar ABC transporter, ATP-binding component): 3 of 3 genomes (Bamb_1228, Bphy_6345, bglu_2g18470)
- Bamb_1227 (sugar ABC transport system, permease protein RbsC (TC 3.A.1.2.1)): 3 of 3 genomes (Bamb_1227, Bphy_6344, bglu_2g18480)
- Bamb_1226 (sugar ABC transporter, periplasmic ribose-binding protein RbsB (TC 3.A.1.2.1)): 3 of 3 genomes (Bamb_1226, Bphy_6343, bglu_2g18490)
- tas (L-fuco-beta-pyranose dehydrogenase): 3 of 3 genomes (Bamb_1225, Bphy_6342, bglu_2g18500)
- tdh (Alcohol dehydrogenase GroES-like): 3 of 3 genomes (Bamb_1223, Bphy_6341, bglu_2g18520)
- uxaB (Altronate oxidoreductase): 3 of 3 genomes (Bamb_1222, Bphy_6340, bglu_2g18530)
- uxaA (Altronate hydrolase (EC 4.2.1.7)): 3 of 3 genomes (Bamb_1221, Bphy_5155, bglu_2g18540)
- uxuR2 (Predicted transcriptional regulator for glucuronate/galacturonate utilization, GntR family): 3 of 3 genomes (Bamb_1229, Bphy_6346, bglu_2g18460)
- COG3618 (Amidohydrolase 2): 2 of 3 genomes (Bamb_1224, bglu_2g18510)
- COG3386 (gluconolactonase): 1 of 3 genomes (Bphy_5161)
- uhpC (Probable glucarate transporter): 1 of 3 genomes (Bphy_5154)
- idi (L-lactate dehydrogenase (cytochrome)): 1 of 3 genomes (Bphy_5156)
- uxuR3-3 (Predicted transcriptional regulator for glucuronate/galacturonate utilization, GntR family): 1 of 3 genomes (Bphy_5153)
- mhpD (5-carboxymethyl-2-hydroxymuconate delta-isomerase): 1 of 3 genomes (bglu_2g15470)
- uxuR2-2 (Predicted transcriptional regulator for glucuronate/galacturonate utilization, GntR family): 1 of 3 genomes (bglu_2g15480)

Biological process: Glucuronate utilization; Galacturonate utilization
Regulator family: GntR/Others
